Dexamethasone (part 15 of 41)
Homo sapiens, Comparative Toxicogenomics Database, MeSH D003907

- [INS protein co-treated with Dexamethasone co-treated with 1-Methyl-3-isobutylxanthine co-treated with Indomethacin co-treated with bisphenol A] results in increased expression of H2AC20 mRNA (PMID 28628672)
- [INS protein co-treated with Dexamethasone co-treated with 1-Methyl-3-isobutylxanthine co-treated with Indomethacin co-treated with bisphenol F] results in increased expression of H2AC20 mRNA (PMID 28628672)
- [Ascorbic Acid co-treated with beta-glycerophosphoric acid co-treated with Dexamethasone] results in decreased expression of H2AX mRNA (PMID 26424790)
- [INS protein co-treated with Dexamethasone co-treated with 1-Methyl-3-isobutylxanthine co-treated with Indomethacin co-treated with bisphenol F] results in increased expression of H2AZ2 mRNA (PMID 28628672)
- [INS protein co-treated with Dexamethasone co-treated with 1-Methyl-3-isobutylxanthine co-treated with Indomethacin co-treated with bisphenol A] results in increased expression of H2BC5 mRNA (PMID 28628672)
- [INS protein co-treated with Dexamethasone co-treated with 1-Methyl-3-isobutylxanthine co-treated with Indomethacin co-treated with bisphenol A] results in increased expression of H3-3A mRNA (PMID 28628672)
- [INS protein co-treated with Dexamethasone co-treated with 1-Methyl-3-isobutylxanthine co-treated with Indomethacin co-treated with bisphenol F] results in increased expression of H3-3A mRNA (PMID 28628672)
- [INS protein co-treated with Dexamethasone co-treated with 1-Methyl-3-isobutylxanthine co-treated with Indomethacin co-treated with bisphenol A] results in increased expression of H3C4 mRNA (PMID 28628672)
- [INS protein co-treated with Dexamethasone co-treated with 1-Methyl-3-isobutylxanthine co-treated with Indomethacin co-treated with bisphenol A] results in increased expression of H3C7 mRNA (PMID 28628672)
- [INS protein co-treated with Dexamethasone co-treated with 1-Methyl-3-isobutylxanthine co-treated with Indomethacin co-treated with bisphenol S] results in increased expression of H4C11 mRNA (PMID 28628672)
- [INS protein co-treated with Dexamethasone co-treated with 1-Methyl-3-isobutylxanthine co-treated with Indomethacin co-treated with bisphenol F] results in decreased expression of H4C12 mRNA (PMID 28628672)
- [INS protein co-treated with Dexamethasone co-treated with 1-Methyl-3-isobutylxanthine co-treated with Indomethacin co-treated with bisphenol A] results in increased expression of H4C15 mRNA (PMID 28628672)
- [INS protein co-treated with Dexamethasone co-treated with 1-Methyl-3-isobutylxanthine co-treated with Indomethacin co-treated with bisphenol F] results in increased expression of H4C15 mRNA (PMID 28628672)
- IL1B protein inhibits the reaction [Dexamethasone results in increased acetylation of H4C16 protein] (PMID 15382119)
- Lipopolysaccharides inhibits the reaction [Dexamethasone results in increased acetylation of H4C16 protein] (PMID 15382119)
- [INS protein co-treated with Dexamethasone co-treated with 1-Methyl-3-isobutylxanthine co-treated with Indomethacin co-treated with bisphenol F] results in increased expression of H4C2 mRNA (PMID 28628672)
- [INS protein co-treated with Dexamethasone co-treated with 1-Methyl-3-isobutylxanthine co-treated with Indomethacin co-treated with bisphenol F] results in increased expression of H4C3 mRNA (PMID 28628672)
- [INS protein co-treated with Dexamethasone co-treated with 1-Methyl-3-isobutylxanthine co-treated with Indomethacin co-treated with bisphenol F] results in increased expression of H4C5 mRNA (PMID 28628672)
- [INS protein co-treated with Dexamethasone co-treated with 1-Methyl-3-isobutylxanthine co-treated with Indomethacin co-treated with bisphenol F] results in increased expression of H4C8 mRNA (PMID 28628672)
- [INS protein co-treated with Dexamethasone co-treated with 1-Methyl-3-isobutylxanthine co-treated with Indomethacin co-treated with bisphenol S] results in increased expression of H4C8 mRNA (PMID 28628672)
- [INS protein co-treated with Dexamethasone co-treated with 1-Methyl-3-isobutylxanthine co-treated with Indomethacin co-treated with bisphenol A] results in increased expression of H4C9 mRNA (PMID 28628672)
- [INS protein co-treated with Dexamethasone co-treated with 1-Methyl-3-isobutylxanthine co-treated with Indomethacin co-treated with bisphenol A] results in increased expression of HACD4 mRNA (PMID 28628672)
- [INS protein co-treated with Dexamethasone co-treated with 1-Methyl-3-isobutylxanthine co-treated with Indomethacin] results in increased expression of HADH mRNA (PMID 28628672)
- [INS protein co-treated with Dexamethasone co-treated with 1-Methyl-3-isobutylxanthine co-treated with Indomethacin co-treated with bisphenol A] results in increased expression of HAND2 mRNA (PMID 28628672)
- [INS protein co-treated with Dexamethasone co-treated with 1-Methyl-3-isobutylxanthine co-treated with Indomethacin co-treated with bisphenol F] results in increased expression of HAND2 mRNA (PMID 28628672)
- [INS protein co-treated with Dexamethasone co-treated with 1-Methyl-3-isobutylxanthine co-treated with Indomethacin co-treated with bisphenol A] results in decreased expression of HARS2 mRNA (PMID 28628672)
- [INS protein co-treated with Dexamethasone co-treated with 1-Methyl-3-isobutylxanthine co-treated with Indomethacin co-treated with bisphenol F] results in decreased expression of HARS2 mRNA (PMID 28628672)
- [INS protein co-treated with Dexamethasone co-treated with 1-Methyl-3-isobutylxanthine co-treated with Indomethacin co-treated with bisphenol A] results in decreased expression of HAS1 mRNA (PMID 28628672)
- [INS protein co-treated with Dexamethasone co-treated with 1-Methyl-3-isobutylxanthine co-treated with Indomethacin co-treated with bisphenol F] results in decreased expression of HAS1 mRNA (PMID 28628672)
- [INS protein co-treated with Dexamethasone co-treated with 1-Methyl-3-isobutylxanthine co-treated with Indomethacin co-treated with bisphenol S] results in decreased expression of HAS1 mRNA (PMID 28628672)
- [INS protein co-treated with Dexamethasone co-treated with 1-Methyl-3-isobutylxanthine co-treated with Indomethacin co-treated with bisphenol F] results in increased expression of HAT1 mRNA (PMID 28628672)
- [INS protein co-treated with Dexamethasone co-treated with 1-Methyl-3-isobutylxanthine co-treated with Indomethacin co-treated with bisphenol S] results in increased expression of HAT1 mRNA (PMID 28628672)
- [INS protein co-treated with Dexamethasone co-treated with 1-Methyl-3-isobutylxanthine co-treated with Indomethacin co-treated with bisphenol A] results in increased expression of HAUS4 mRNA (PMID 28628672)
- [INS protein co-treated with Dexamethasone co-treated with 1-Methyl-3-isobutylxanthine co-treated with Indomethacin co-treated with bisphenol A] results in increased expression of HBP1 mRNA (PMID 28628672)
- [INS protein co-treated with Dexamethasone co-treated with 1-Methyl-3-isobutylxanthine co-treated with Indomethacin co-treated with bisphenol F] results in increased expression of HBP1 mRNA (PMID 28628672)
- [INS protein co-treated with Dexamethasone co-treated with 1-Methyl-3-isobutylxanthine co-treated with Indomethacin co-treated with bisphenol F] results in decreased expression of HCAR2 mRNA (PMID 28628672)
- [INS protein co-treated with Dexamethasone co-treated with 1-Methyl-3-isobutylxanthine co-treated with Indomethacin co-treated with bisphenol A] results in increased expression of HCFC2 mRNA (PMID 28628672)
- [INS protein co-treated with Dexamethasone co-treated with 1-Methyl-3-isobutylxanthine co-treated with Indomethacin co-treated with bisphenol F] results in increased expression of HCFC2 mRNA (PMID 28628672)
- [INS protein co-treated with Dexamethasone co-treated with 1-Methyl-3-isobutylxanthine co-treated with Indomethacin co-treated with bisphenol A] results in decreased expression of HDAC10 mRNA (PMID 28628672)
- [INS protein co-treated with Dexamethasone co-treated with 1-Methyl-3-isobutylxanthine co-treated with Indomethacin co-treated with bisphenol S] results in decreased expression of HDAC10 mRNA (PMID 28628672)
- Dexamethasone promotes the reaction [NR3C1 protein binds to HDAC5 protein] (PMID 35246761)
- HDAC5 protein promotes the reaction [Dexamethasone results in decreased expression of NR5A1 mRNA] (PMID 35246761)
- HDAC5 protein promotes the reaction [Dexamethasone results in decreased expression of NR5A1 protein] (PMID 35246761)
- HDAC5 protein promotes the reaction [Dexamethasone results in decreased expression of STAR mRNA] (PMID 35246761)
- HDAC5 protein promotes the reaction [Dexamethasone results in decreased expression of STAR protein] (PMID 35246761)
- NR3C1 protein promotes the reaction [Dexamethasone results in increased expression of HDAC5 mRNA] (PMID 35246761)
- NR3C1 protein promotes the reaction [Dexamethasone results in increased expression of HDAC5 protein] (PMID 35246761)
- [INS protein co-treated with Dexamethasone co-treated with 1-Methyl-3-isobutylxanthine co-treated with Indomethacin co-treated with bisphenol S] results in decreased expression of HDAC7 mRNA (PMID 28628672)
- [INS protein co-treated with Dexamethasone co-treated with 1-Methyl-3-isobutylxanthine co-treated with Indomethacin co-treated with bisphenol A] results in decreased expression of HDAC8 mRNA (PMID 28628672)
- [INS protein co-treated with Dexamethasone co-treated with 1-Methyl-3-isobutylxanthine co-treated with Indomethacin co-treated with bisphenol S] results in decreased expression of HDAC8 mRNA (PMID 28628672)
- Dexamethasone inhibits the reaction [[Tetradecanoylphorbol Acetate co-treated with Calcimycin] results in increased expression of and results in increased activity of HDC protein] (PMID 27553716)
- [INS protein co-treated with Dexamethasone co-treated with 1-Methyl-3-isobutylxanthine co-treated with Indomethacin co-treated with bisphenol A] results in increased expression of HDDC3 mRNA (PMID 28628672)
- [INS protein co-treated with Dexamethasone co-treated with 1-Methyl-3-isobutylxanthine co-treated with Indomethacin co-treated with bisphenol S] results in increased expression of HDDC3 mRNA (PMID 28628672)
- [INS protein co-treated with Dexamethasone co-treated with 1-Methyl-3-isobutylxanthine co-treated with Indomethacin co-treated with bisphenol F] results in decreased expression of HDLBP mRNA (PMID 28628672)
- [INS protein co-treated with Dexamethasone co-treated with 1-Methyl-3-isobutylxanthine co-treated with Indomethacin co-treated with bisphenol A] results in decreased expression of HECTD4 mRNA (PMID 28628672)
- [INS protein co-treated with Dexamethasone co-treated with 1-Methyl-3-isobutylxanthine co-treated with Indomethacin co-treated with bisphenol F] results in decreased expression of HECTD4 mRNA (PMID 28628672)
- [INS protein co-treated with Dexamethasone co-treated with 1-Methyl-3-isobutylxanthine co-treated with Indomethacin co-treated with bisphenol S] results in decreased expression of HECTD4 mRNA (PMID 28628672)
- [Ascorbic Acid co-treated with beta-glycerophosphoric acid co-treated with Dexamethasone] results in decreased expression of HELLS mRNA (PMID 26424790)
- [INS protein co-treated with Dexamethasone co-treated with 1-Methyl-3-isobutylxanthine co-treated with Indomethacin co-treated with bisphenol F] results in increased expression of HELQ mRNA (PMID 28628672)
- [INS protein co-treated with Dexamethasone co-treated with 1-Methyl-3-isobutylxanthine co-treated with Indomethacin co-treated with bisphenol F] results in increased expression of HENMT1 mRNA (PMID 28628672)
- [INS protein co-treated with Dexamethasone co-treated with 1-Methyl-3-isobutylxanthine co-treated with Indomethacin co-treated with bisphenol A] results in decreased expression of HERC2 mRNA (PMID 28628672)
- [INS protein co-treated with Dexamethasone co-treated with 1-Methyl-3-isobutylxanthine co-treated with Indomethacin co-treated with bisphenol F] results in decreased expression of HERC2 mRNA (PMID 28628672)
- [INS protein co-treated with Dexamethasone co-treated with 1-Methyl-3-isobutylxanthine co-treated with Indomethacin co-treated with bisphenol F] results in decreased expression of HERC2P2 mRNA (PMID 28628672)
- [INS protein co-treated with Dexamethasone co-treated with 1-Methyl-3-isobutylxanthine co-treated with Indomethacin co-treated with bisphenol S] results in decreased expression of HERC2P2 mRNA (PMID 28628672)
- [INS protein co-treated with Dexamethasone co-treated with 1-Methyl-3-isobutylxanthine co-treated with Indomethacin co-treated with bisphenol A] results in decreased expression of HERC4 mRNA (PMID 28628672)
- [INS protein co-treated with Dexamethasone co-treated with 1-Methyl-3-isobutylxanthine co-treated with Indomethacin co-treated with bisphenol A] results in increased expression of HEXA mRNA (PMID 28628672)
- [INS protein co-treated with Dexamethasone co-treated with 1-Methyl-3-isobutylxanthine co-treated with Indomethacin co-treated with bisphenol F] affects the expression of HEXA mRNA (PMID 28628672)
- [INS protein co-treated with Dexamethasone co-treated with 1-Methyl-3-isobutylxanthine co-treated with Indomethacin co-treated with bisphenol F] results in increased expression of HEXB mRNA (PMID 28628672)
- [INS protein co-treated with Dexamethasone co-treated with 1-Methyl-3-isobutylxanthine co-treated with Indomethacin co-treated with bisphenol S] results in increased expression of HEXB mRNA (PMID 28628672)
- [INS protein co-treated with Dexamethasone co-treated with 1-Methyl-3-isobutylxanthine co-treated with Indomethacin co-treated with bisphenol A] results in increased expression of HFE mRNA (PMID 28628672)
- Dexamethasone inhibits the reaction [Cholera Toxin results in increased expression of HGF protein] (PMID 15802798)
- Dexamethasone inhibits the reaction [Tetradecanoylphorbol Acetate results in increased expression of HGF protein] (PMID 15802798)
- [INS protein co-treated with Dexamethasone co-treated with 1-Methyl-3-isobutylxanthine co-treated with Indomethacin co-treated with bisphenol F] results in increased expression of HGH1 mRNA (PMID 28628672)
- [INS protein co-treated with Dexamethasone co-treated with 1-Methyl-3-isobutylxanthine co-treated with Indomethacin co-treated with bisphenol F] results in increased expression of HIC1 mRNA (PMID 28628672)
- [INS protein co-treated with Dexamethasone co-treated with 1-Methyl-3-isobutylxanthine co-treated with Indomethacin co-treated with bisphenol A] results in increased expression of HIF3A mRNA (PMID 28628672)
- [INS protein co-treated with Dexamethasone co-treated with 1-Methyl-3-isobutylxanthine co-treated with Indomethacin co-treated with bisphenol F] results in increased expression of HILPDA mRNA (PMID 28628672)
- [INS protein co-treated with Dexamethasone co-treated with 1-Methyl-3-isobutylxanthine co-treated with Indomethacin co-treated with bisphenol S] results in increased expression of HILPDA mRNA (PMID 28628672)
- [INS protein co-treated with Dexamethasone co-treated with 1-Methyl-3-isobutylxanthine co-treated with Indomethacin co-treated with bisphenol A] results in increased expression of HINFP mRNA (PMID 28628672)
- [INS protein co-treated with Dexamethasone co-treated with 1-Methyl-3-isobutylxanthine co-treated with Indomethacin co-treated with bisphenol S] results in increased expression of HINFP mRNA (PMID 28628672)
- [INS protein co-treated with Dexamethasone co-treated with 1-Methyl-3-isobutylxanthine co-treated with Indomethacin co-treated with bisphenol A] results in decreased expression of HIP1R mRNA (PMID 28628672)
- [INS protein co-treated with Dexamethasone co-treated with 1-Methyl-3-isobutylxanthine co-treated with Indomethacin co-treated with bisphenol F] results in decreased expression of HIP1R mRNA (PMID 28628672)
- [INS protein co-treated with Dexamethasone co-treated with 1-Methyl-3-isobutylxanthine co-treated with Indomethacin co-treated with bisphenol S] results in decreased expression of HIP1R mRNA (PMID 28628672)
- [INS protein co-treated with Dexamethasone co-treated with 1-Methyl-3-isobutylxanthine co-treated with Indomethacin co-treated with bisphenol F] results in increased expression of HIPK1 mRNA (PMID 28628672)
- [INS protein co-treated with Dexamethasone co-treated with 1-Methyl-3-isobutylxanthine co-treated with Indomethacin co-treated with bisphenol A] results in decreased expression of HIPK2 mRNA (PMID 28628672)
- [INS protein co-treated with Dexamethasone co-treated with 1-Methyl-3-isobutylxanthine co-treated with Indomethacin co-treated with bisphenol F] results in decreased expression of HIPK2 mRNA (PMID 28628672)
- [INS protein co-treated with Dexamethasone co-treated with 1-Methyl-3-isobutylxanthine co-treated with Indomethacin co-treated with bisphenol S] results in decreased expression of HIPK2 mRNA (PMID 28628672)
- [INS protein co-treated with Dexamethasone co-treated with 1-Methyl-3-isobutylxanthine co-treated with Indomethacin co-treated with bisphenol A] results in decreased expression of HIRA mRNA (PMID 28628672)
- [INS protein co-treated with Dexamethasone co-treated with 1-Methyl-3-isobutylxanthine co-treated with Indomethacin co-treated with bisphenol S] results in decreased expression of HIRA mRNA (PMID 28628672)
- [INS protein co-treated with Dexamethasone co-treated with 1-Methyl-3-isobutylxanthine co-treated with Indomethacin co-treated with bisphenol A] results in increased expression of HIRIP3 mRNA (PMID 28628672)
- [INS protein co-treated with Dexamethasone co-treated with 1-Methyl-3-isobutylxanthine co-treated with Indomethacin co-treated with bisphenol F] results in decreased expression of HIVEP3 mRNA (PMID 28628672)
- [INS protein co-treated with Dexamethasone co-treated with 1-Methyl-3-isobutylxanthine co-treated with Indomethacin co-treated with bisphenol S] results in decreased expression of HIVEP3 mRNA (PMID 28628672)
- [INS protein co-treated with Dexamethasone co-treated with 1-Methyl-3-isobutylxanthine co-treated with Indomethacin co-treated with bisphenol A] results in decreased expression of HK2 mRNA (PMID 28628672)
- [Dexamethasone co-treated with NR3C1] results in decreased expression of HLA-DRA mRNA (PMID 8568266)
- Dexamethasone inhibits the reaction [IFNG results in increased expression of HLA-DRA mRNA] (PMID 8568266)
- [Mustard Gas results in increased alkylation of Dexamethasone] which results in decreased expression of HLA-DRB1 mRNA (PMID 31515601)
- [INS protein co-treated with Dexamethasone co-treated with 1-Methyl-3-isobutylxanthine co-treated with Indomethacin co-treated with bisphenol A] results in increased expression of HLX mRNA (PMID 28628672)
- [INS protein co-treated with Dexamethasone co-treated with 1-Methyl-3-isobutylxanthine co-treated with Indomethacin co-treated with bisphenol F] results in increased expression of HLX mRNA (PMID 28628672)
- [INS protein co-treated with Dexamethasone co-treated with 1-Methyl-3-isobutylxanthine co-treated with Indomethacin co-treated with bisphenol S] results in increased expression of HLX mRNA (PMID 28628672)
- [INS protein co-treated with Dexamethasone co-treated with 1-Methyl-3-isobutylxanthine co-treated with Indomethacin co-treated with bisphenol S] results in decreased expression of HM13 mRNA (PMID 28628672)
- [INS protein co-treated with Dexamethasone co-treated with 1-Methyl-3-isobutylxanthine co-treated with Indomethacin co-treated with bisphenol F] results in decreased expression of HMBOX1 mRNA (PMID 28628672)
- [INS protein co-treated with Dexamethasone co-treated with 1-Methyl-3-isobutylxanthine co-treated with Indomethacin co-treated with bisphenol S] results in decreased expression of HMBS mRNA (PMID 28628672)
- [INS protein co-treated with Dexamethasone co-treated with 1-Methyl-3-isobutylxanthine co-treated with Indomethacin co-treated with bisphenol A] results in decreased expression of HMGA1 mRNA (PMID 28628672)
- [INS protein co-treated with Dexamethasone co-treated with 1-Methyl-3-isobutylxanthine co-treated with Indomethacin co-treated with bisphenol S] results in decreased expression of HMGA1 mRNA (PMID 28628672)
- [INS protein co-treated with Dexamethasone co-treated with 1-Methyl-3-isobutylxanthine co-treated with Indomethacin co-treated with bisphenol A] results in decreased expression of HMGA2 mRNA (PMID 28628672)
- [INS protein co-treated with Dexamethasone co-treated with 1-Methyl-3-isobutylxanthine co-treated with Indomethacin co-treated with bisphenol F] results in decreased expression of HMGA2 mRNA (PMID 28628672)
- [INS protein co-treated with Dexamethasone co-treated with 1-Methyl-3-isobutylxanthine co-treated with Indomethacin co-treated with bisphenol S] results in decreased expression of HMGA2 mRNA (PMID 28628672)
- [Ascorbic Acid co-treated with beta-glycerophosphoric acid co-treated with Dexamethasone] results in decreased expression of HMGB1 mRNA (PMID 26424790)
- [INS protein co-treated with Dexamethasone co-treated with 1-Methyl-3-isobutylxanthine co-treated with Indomethacin co-treated with bisphenol S] results in decreased expression of HMGB1P1 mRNA (PMID 28628672)
- [Ascorbic Acid co-treated with beta-glycerophosphoric acid co-treated with Dexamethasone] results in decreased expression of HMGB2 mRNA (PMID 26424790)
- [INS protein co-treated with Dexamethasone co-treated with 1-Methyl-3-isobutylxanthine co-treated with Indomethacin co-treated with bisphenol F] results in increased expression of HMGB2 mRNA (PMID 28628672)
- [INS protein co-treated with Dexamethasone co-treated with 1-Methyl-3-isobutylxanthine co-treated with Indomethacin co-treated with bisphenol S] results in increased expression of HMGB2 mRNA (PMID 28628672)
- [INS protein co-treated with Dexamethasone co-treated with 1-Methyl-3-isobutylxanthine co-treated with Indomethacin co-treated with bisphenol S] results in increased expression of HMGCS1 mRNA (PMID 28628672)
- [INS protein co-treated with Dexamethasone co-treated with 1-Methyl-3-isobutylxanthine co-treated with Indomethacin co-treated with bisphenol S] results in increased expression of HMGN2 mRNA (PMID 28628672)
- Dexamethasone inhibits the reaction [TNF protein results in increased expression of HMOX1 mRNA] (PMID 21420233)
- [INS protein co-treated with Dexamethasone co-treated with 1-Methyl-3-isobutylxanthine co-treated with Indomethacin co-treated with bisphenol A] results in decreased expression of HMOX1 mRNA (PMID 28628672)
- [INS protein co-treated with Dexamethasone co-treated with 1-Methyl-3-isobutylxanthine co-treated with Indomethacin co-treated with bisphenol F] results in decreased expression of HMOX1 mRNA (PMID 28628672)
- [INS protein co-treated with Dexamethasone co-treated with 1-Methyl-3-isobutylxanthine co-treated with Indomethacin co-treated with bisphenol A] results in increased expression of HMOX2 mRNA (PMID 28628672)
- [INS protein co-treated with Dexamethasone co-treated with 1-Methyl-3-isobutylxanthine co-treated with Indomethacin co-treated with bisphenol F] results in increased expression of HMOX2 mRNA (PMID 28628672)
- Dexamethasone promotes the reaction [HNF1A protein binds to SLC4A2 promoter] (PMID 18188457)
- [Ursodeoxycholic Acid co-treated with Dexamethasone] promotes the reaction [HNF1A protein binds to NR3C1 protein binds to SLC4A2 promoter] (PMID 18188457)
- [Ursodeoxycholic Acid co-treated with Dexamethasone] promotes the reaction [HNF1A protein binds to SLC4A2 promoter] (PMID 18188457)
- [Ursodeoxycholic Acid co-treated with Dexamethasone] promotes the reaction [HNF1A protein binds to SLC4A2 promoter alternative form] (PMID 18188457)
- Mifepristone inhibits the reaction [Dexamethasone results in increased expression of HNF4A mRNA] (PMID 19022236)
- [INS protein co-treated with Dexamethasone co-treated with 1-Methyl-3-isobutylxanthine co-treated with Indomethacin co-treated with bisphenol A] results in increased expression of HNMT mRNA (PMID 28628672)
- [INS protein co-treated with Dexamethasone co-treated with 1-Methyl-3-isobutylxanthine co-treated with Indomethacin co-treated with bisphenol A] results in decreased expression of HNRNPAB mRNA (PMID 28628672)
- [INS protein co-treated with Dexamethasone co-treated with 1-Methyl-3-isobutylxanthine co-treated with Indomethacin co-treated with bisphenol F] results in decreased expression of HNRNPAB mRNA (PMID 28628672)
- [INS protein co-treated with Dexamethasone co-treated with 1-Methyl-3-isobutylxanthine co-treated with Indomethacin co-treated with bisphenol A] results in increased expression of HNRNPCL1 mRNA (PMID 28628672)
- [INS protein co-treated with Dexamethasone co-treated with 1-Methyl-3-isobutylxanthine co-treated with Indomethacin co-treated with bisphenol F] results in increased expression of HNRNPH1 mRNA (PMID 28628672)
- [INS protein co-treated with Dexamethasone co-treated with 1-Methyl-3-isobutylxanthine co-treated with Indomethacin co-treated with bisphenol A] results in increased expression of HNRNPH3 mRNA (PMID 28628672)
- [INS protein co-treated with Dexamethasone co-treated with 1-Methyl-3-isobutylxanthine co-treated with Indomethacin co-treated with bisphenol F] results in increased expression of HNRNPH3 mRNA (PMID 28628672)
- [INS protein co-treated with Dexamethasone co-treated with 1-Methyl-3-isobutylxanthine co-treated with Indomethacin co-treated with bisphenol F] results in increased expression of HNRNPL mRNA (PMID 28628672)
- [INS protein co-treated with Dexamethasone co-treated with 1-Methyl-3-isobutylxanthine co-treated with Indomethacin co-treated with bisphenol F] results in increased expression of HNRNPR mRNA (PMID 28628672)
- [INS protein co-treated with Dexamethasone co-treated with 1-Methyl-3-isobutylxanthine co-treated with Indomethacin co-treated with bisphenol A] results in increased expression of HNRNPUL2 mRNA (PMID 28628672)
- [INS protein co-treated with Dexamethasone co-treated with 1-Methyl-3-isobutylxanthine co-treated with Indomethacin co-treated with bisphenol A] results in increased expression of HOMEZ mRNA (PMID 28628672)
- [INS protein co-treated with Dexamethasone co-treated with 1-Methyl-3-isobutylxanthine co-treated with Indomethacin co-treated with bisphenol F] results in increased expression of HOMEZ mRNA (PMID 28628672)
- [INS protein co-treated with Dexamethasone co-treated with 1-Methyl-3-isobutylxanthine co-treated with Indomethacin co-treated with bisphenol S] results in increased expression of HOMEZ mRNA (PMID 28628672)
- [INS protein co-treated with Dexamethasone co-treated with 1-Methyl-3-isobutylxanthine co-treated with Indomethacin co-treated with bisphenol F] results in decreased expression of HOOK2 mRNA (PMID 28628672)
- [INS protein co-treated with Dexamethasone co-treated with 1-Methyl-3-isobutylxanthine co-treated with Indomethacin co-treated with bisphenol S] results in decreased expression of HOOK2 mRNA (PMID 28628672)
- [INS protein co-treated with Dexamethasone co-treated with 1-Methyl-3-isobutylxanthine co-treated with Indomethacin co-treated with bisphenol F] results in decreased expression of HOXA7 mRNA (PMID 28628672)
- [INS protein co-treated with Dexamethasone co-treated with 1-Methyl-3-isobutylxanthine co-treated with Indomethacin co-treated with bisphenol S] results in decreased expression of HOXB5 mRNA (PMID 28628672)
- [INS protein co-treated with Dexamethasone co-treated with 1-Methyl-3-isobutylxanthine co-treated with Indomethacin co-treated with bisphenol S] results in decreased expression of HOXC5 mRNA (PMID 28628672)
- [INS protein co-treated with Dexamethasone co-treated with 1-Methyl-3-isobutylxanthine co-treated with Indomethacin co-treated with bisphenol F] results in increased expression of HOXC9 mRNA (PMID 28628672)
- [INS protein co-treated with Dexamethasone co-treated with 1-Methyl-3-isobutylxanthine co-treated with Indomethacin co-treated with bisphenol A] results in decreased expression of HP mRNA (PMID 28628672)
- [INS protein co-treated with Dexamethasone co-treated with 1-Methyl-3-isobutylxanthine co-treated with Indomethacin co-treated with bisphenol F] results in decreased expression of HP mRNA (PMID 28628672)
- [INS protein co-treated with Dexamethasone co-treated with 1-Methyl-3-isobutylxanthine co-treated with Indomethacin co-treated with bisphenol S] results in decreased expression of HP mRNA (PMID 28628672)
- [INS protein co-treated with Dexamethasone co-treated with 1-Methyl-3-isobutylxanthine co-treated with Indomethacin] results in increased expression of HP mRNA (PMID 28628672)
- [INS protein co-treated with Dexamethasone co-treated with 1-Methyl-3-isobutylxanthine co-treated with Indomethacin co-treated with bisphenol F] results in decreased expression of HPDL mRNA (PMID 28628672)
- [INS protein co-treated with Dexamethasone co-treated with 1-Methyl-3-isobutylxanthine co-treated with Indomethacin co-treated with bisphenol S] results in decreased expression of HPDL mRNA (PMID 28628672)
- Dexamethasone results in increased expression of and results in increased activity of HPGD protein (PMID 15680906)
- geldanamycin inhibits the reaction [Dexamethasone results in increased expression of and results in increased activity of HPGD protein] (PMID 15680906)
- Mifepristone inhibits the reaction [Dexamethasone results in increased expression of and results in increased activity of HPGD protein] (PMID 15680906)
- Tetradecanoylphorbol Acetate inhibits the reaction [Dexamethasone results in increased expression of and results in increased activity of HPGD protein] (PMID 15680906)
- [INS protein co-treated with Dexamethasone co-treated with 1-Methyl-3-isobutylxanthine co-treated with Indomethacin co-treated with bisphenol A] results in decreased expression of HPS1 mRNA (PMID 28628672)
- [INS protein co-treated with Dexamethasone co-treated with 1-Methyl-3-isobutylxanthine co-treated with Indomethacin co-treated with bisphenol A] results in increased expression of HPSE mRNA (PMID 28628672)
- [Dexamethasone co-treated with 1-Methyl-3-isobutylxanthine] results in decreased expression of HSD11B1 mRNA (PMID 19186324)
